2 reactions in ModelSEED biochemistry, ordered through shared intermediates.

1. 2-Oxoglutarate + L-Arginine <=> L-Glutamate + 2-Oxo-5-guanidinopentanoate
  RXN-7564.c, rxn24308
2. H2O + 2-Oxo-5-guanidinopentanoate => Urea + 2-Oxo-5-aminovalerate
  R03250, rxn02327

Name of this MetaCyc pathway: L-arginine degradation XI
Classes: L-arginine Degradation; Proteinogenic Amino Acid Degradation; Amino Acid Degradation; Degradation/Utilization/Assimilation